L-proline biosynthesis in Burkholderia pseudomallei (strain 1710b)

Class: Amino-acid biosynthesis

Sub-pathway: L-glutamate 5-semialdehyde from L-glutamate
Step 1 of 2: Glutamate 5-kinase, gene proB (BURPS1710b_3521), UniProt Q3JNG1, EC 2.7.2.11
  L-glutamate + ATP = L-glutamyl 5-phosphate + ADP [RHEA:14877]
  Location: Cytoplasm
  Function: Catalyzes the transfer of a phosphate group to glutamate to form L-glutamate 5-phosphate.
  Evidence for the pathway: by sequence model
Step 2 of 2: Gamma-glutamyl phosphate reductase, gene proA (BURPS1710b_3447), UniProt Q3JNN5, EC 1.2.1.41
  L-glutamate 5-semialdehyde + phosphate + NADP(+) = L-glutamyl 5-phosphate + NADPH + H(+) [RHEA:19541]
  Location: Cytoplasm
  Evidence for the pathway: by sequence model
